CDP-diacylglycerol biosynthesis in Salmonella paratyphi A (strain ATCC 9150 / SARB42)

Class: Phospholipid metabolism

Sub-pathway: CDP-diacylglycerol from sn-glycerol 3-phosphate
Step 1 of 3: Glycerol-3-phosphate acyltransferase, gene plsB (SPA4052), UniProt Q5PL16, EC 2.3.1.15
  sn-glycerol 3-phosphate + an acyl-CoA = a 1-acyl-sn-glycero-3-phosphate + CoA [RHEA:15325]
  Location: Cell inner membrane; Peripheral membrane protein; Cytoplasmic side
  Evidence for the pathway: by sequence model
